Pathway figure: Dehydrocostus Lactone Attenuates Methicillin-Resistant Staphylococcus aureus-Induced Inflammation and Acute Lung Injury via Modulating Macrophage Polarization
Paper: Dehydrocostus Lactone Attenuates Methicillin-Resistant Staphylococcus aureus-Induced Inflammation and Acute Lung Injury via Modulating Macrophage Polarization. Ya-Xian Wu, et al. Int J Mol Sci. 2021 Sep;22(18):9754. PMC8472345, F7
Candidate Homo sapiens genes, from OCR of the figure and alias matching: LTA, SLC9A6, TLR2, CRK, MAPK14, MAPK1, AIMP2, GRAP2, AHSA1, POLDIP2, MAPK11, MAPK12, MAPK13, NFKB1, NFKBIA, PRKAA1, PRKAA2, PRKAB1, PRKAB2, PRKAG1, PRKAG2, PRKAG3, GABPA, NFE2L2

Caption: Scheme for the proposed mechanism of DHL in the prevention of MRSA-induced ALI. The mechanism involves DHL inhibiting M1 polarization and promoting M2 polarization, and includes the roles of p38/NF-κB inhibition and AMPK/Nrf2 signaling pathway activation.
